Caption: The molecular pathway of FKBP5 effects on the HPA axis.
Paper: Role of FKBP5 and its genetic mutations in stress-induced psychiatric disorders: an opportunity for drug discovery. Mahdi Malekpour, et al. Front Psychiatry. 2023;14:1182345. PMC10313426, F2
Pathway figure: FKBP5 and its genetic mutations in stress-induced psychiatric disorders: an opportunity for drug discovery
